N1b-N1c:*-C1a:C1a+C2c-C1a+C2c
KEGG reaction class RC03388 (atom-type changes at the reaction centre, the different atoms and the matched atoms)

Substrate-product pairs:
Protein N(omega)-methyl-L-arginine / Protein N(omega),N(omega)-dimethyl-L-arginine

Reactions:
S-Adenosyl-L-methionine + Protein N(omega)-methyl-L-arginine <=> S-Adenosyl-L-homocysteine + Protein N(omega),N(omega)-dimethyl-L-arginine (R11217)

Orthologs:
type I protein arginine methyltransferase [EC:2.1.1.319] (K05931)
type I protein arginine methyltransferase [EC:2.1.1.319] (K11434)
type I protein arginine methyltransferase [EC:2.1.1.319] (K11435)
type I protein arginine methyltransferase [EC:2.1.1.319] (K11436)
type I protein arginine methyltransferase [EC:2.1.1.319] (K11437)
type I protein arginine methyltransferase [EC:2.1.1.319] (K11439)
